MNXR175562: MBCOA-DHLIPOAMIDE-RXN.c

Reaction: an [apo BCAA dehydrogenase E2 protein] N6-S-[2-methylbutanoyl]dihydrolipoyl-L-lysine + H(+) + CoA = (2S)-2-methylbutanoyl-CoA + BCAA-dehydrogenase-DH-lipoyl
Mass and charge balanced.
Compounds:
- an [apo BCAA dehydrogenase E2 protein] N6-S-[2-methylbutanoyl]dihydrolipoyl-L-lysine (MNXM10775; metacycM:BCAA-dehydrogenase-2MB-DH-lipoyl), C20H36N2O3S2*2, charge 0, SMILES [*]CC(=O)[C@H](CCCCNC(=O)CCCCC(S)CCSC(=O)C(C)CC)N[*]
- H(+) (MNXM1; mnx:PROTON), H, charge 1, SMILES [H+]
- CoA (MNXM727276; chebi:57287), C21H32N7O16P3S, charge -4, SMILES CC(C)(COP(=O)([O-])OP(=O)([O-])OC[C@H]1O[C@@H](N2C=NC3=C2N=CN=C3N)[C@H](O)[C@@H]1OP(=O)([O-])[O-])[C@@H](O)C(=O)NCCC(=O)NCCS
- (2S)-2-methylbutanoyl-CoA (MNXM1364163; chebi:88166), C26H40N7O17P3S, charge -4, SMILES CC[C@H](C)C(=O)SCCNC(=O)CCNC(=O)[C@H](O)C(C)(C)COP(=O)([O-])OP(=O)([O-])OC[C@H]1O[C@@H](N2C=NC3=C2N=CN=C3N)[C@H](O)[C@@H]1OP(=O)([O-])[O-]
- BCAA-dehydrogenase-DH-lipoyl (MNXM727565; seedM:cpd22418), C15H29N2O2S2*2, charge 1, SMILES [*]CC(=O)[C@H](CCCCNC(=O)CCCCC(S)CCS)[NH2+][*]
EC numbers: 2.3.1.168 (dihydrolipoyllysine-residue (2-methylpropanoyl)transferase)

The same reaction in each source database:
- ModelSEED rxn20183 (MBCOA-DHLIPOAMIDE-RXN.c; dihydrolipoyllysine-residue (2-methylbutanoyl)transferase): CoA + BCAA-dehydrogenase-2MB-DH-lipoyl = 2-Methylbutyryl-CoA + BCAA-dehydrogenase-DH-lipoyl
- ModelSEED rxn27987 (MBCOA-DHLIPOAMIDE-RXN.m; dihydrolipoyllysine-residue (2-methylbutanoyl)transferase): CoA + BCAA-dehydrogenase-2MB-DH-lipoyl = 2-Methylbutyryl-CoA + BCAA-dehydrogenase-DH-lipoyl
